Iigp1: innate immunity interactions
Curated in InnateDB. Organism: Mus musculus.

Iigp1 interacts with Igtp (physical association; Igtp dna). two hybrid, PMID 18772884; pull down, fibroblast, embryonic fibroblast cell line, PMID 18772884; anti bait coimmunoprecipitation, fibroblast, embryonic fibroblast cell line, PMID 18772884
Iigp1 interacts with Irgm2 (physical association). two hybrid, PMID 18772884